Organism: Saccharomyces cerevisiae S288C
Source: YeastPathways SGD 22.5

Reaction steps:
1. oxaloacetate + L-glutamate <=> 2-oxoglutarate + L-aspartate (EC 2.6.1.1)
   enzyme: aspartate aminotransferase, gene not recorded
   enzyme: aspartate aminotransferase, encoded by AAT2 (YLR027C); cofactors: pyridoxal 5'-phosphate; Km L-glutamate 20000 µM, oxaloacetate 6 µM, 2-oxoglutarate 160 µM, L-aspartate 110 µM; evidence: experimental, PMID 6811576. Note: Aspartate aminotransferase catalyzes the reversible transfer of an amino group to α-ketoglutarate, forming glutamate and oxaloacetate. This enzyme requires pyridoxal 5'-phosphate as a cofactor, which is covalently bound to the ε amino group of a lysyl residue on the enzyme. The reaction occurrs in two stages. The amino group of aspartate is transferred to the enzyme, aminating it and producing the corresponding keto acid, oxaloacetate. The amino group is then transferred to the accepting keto acid α-ketoglutarate, regenerating the enzyme and forming the amino acid product glutamate. The reaction uses a ping pong bi bi mechanism..  L-glutamate, L-aspartate and L-cysteine sulfinate (3-sulfinoalanine) were good amino donor substrates using α-ketoglutarate as amino acceptor. α-Ketoglutarate and oxaloacetate were good amino acceptor substrates using L-aspartate, or L-glutamate as amino donor (data here are for L-aspartate as donor). Other compounds tested were less efficient, but reporducible donors or acceptors. L-Alanine and L-ornithine did not act as amino donors. Pyruvate did not act as an amino acceptor [PMID 6811576].
2. H2O + L-glutamine + L-aspartate + ATP => H+ + L-glutamate + L-asparagine + diphosphate + AMP (EC 6.3.5.4)
   enzyme: asparagine synthase (glutamine-hydrolyzing), encoded by ASN1 (YPR145W), ASN2 (YGR124W)

Genes (4): AAT2, ASN1, ASN2, AAT1

The pathway described above is: L-asparagine biosynthesis I

Identifier: ASPARAGINE-BIOSYNTHESIS-1
Pathway class: L-asparagine Biosynthesis
